A KEGG ortholog group

[Pathways]
* Epstein-Barr virus infection (map05169)

[Functional classification]
* KEGG Orthology (KO) > Brite Hierarchies > Viral protein families > Viral proteins
* Viral proteins > dsDNA viruses > Epstein-Barr virus (Human herpesvirus 4)
* Virus entry [br03220.html] > Viral entry protein - human receptor protein interactions

Name of this ortholog: Lymphocryptovirus envelope glycoprotein GP350
KEGG ortholog K19450
Symbol: BLLF1

[References]
* Luo B et al. Characterization of Epstein-Barr virus gp350/220 gene variants in virus isolates from gastric carcinoma and nasopharyngeal carcinoma. Arch Virol 157:207-16 (2012) doi:10.1007/s00705-011-1148-z
